Regulated operon: yodF
Organism: Bacillus subtilis 168
Source: DBTBS 4.1

Genes
Genes Synonyms Direction Genome position Function COG ID
yodF
+ 2130377..2131867 COG0591ER

Operon evidence: Northern blotting (1.8 kb transcript); upstream and downstream genes are on the opposite strand
Reference: Yoshida K, et al. (2003)

Promoters

Binding factor Regulation Location Absolute position Binding seq.(cis-element) Experimental evidence
TnrA Negative ND 2130116..2130132 TGTGATCTTTTCTTACA Yoshida K, et al. (2003): AR HM GS

Terminator

Terminator sequence Absolute position Position from stop codon Free energy [kcal/mol] Downstream of
AAAAACCATACGCGGCAGCCGCGTATGGTTTTTTTTACATTTC
     >>>>>>>>>>   <<<<<<<<<<
2131873..2131895
6..28
-18.4
yodF
